polyamine transport protein (spuD, PA0300); also called potF2

Organism: Pseudomonas aeruginosa PAO1
Location: Periplasmic
General function: polyamine transport
Specific function: putrescine binding

Gene Ontology:
Function: putrescine binding
Process: polyamine transport